MNXR150795: (1'S)-averantin,[reduced NADPH---hemoprotein reductase]:oxygen oxidoreductase (5'-hydroxylating)

Reaction: [Reduced NADPH---hemoprotein reductase] (MNXM728239) + O2 (MNXM735438) + (1'S)-averantin (MNXM8323) = [Oxidized NADPH---hemoprotein reductase] (MNXM729103) + (1'S,5'R)-5'-hydroxyaverantin (MNXM741541) + H2O (WATER)
Not balanced or not checked.
Compounds:
- [Reduced NADPH---hemoprotein reductase] (MNXM728239; keggC:C03024)
- O2 (MNXM735438; chebi:15379), O2, charge 0, SMILES O=O
- (1'S)-averantin (MNXM8323; chebi:77899), C20H19O7, charge -1, SMILES CCCCC[C@H](O)C1=C(O)C=C2C(=O)C3=C(C(=O)C2=C1O)C(O)=CC([O-])=C3
- [Oxidized NADPH---hemoprotein reductase] (MNXM729103; keggC:C03161)
- (1'S,5'R)-5'-hydroxyaverantin (MNXM741541; chebi:71536), C20H20O8, charge 0, SMILES C[C@@H](O)CCC[C@H](O)C1=C(O)C=C2C(=O)C3=C(C(=O)C2=C1O)C(O)=CC(O)=C3
- H2O (WATER; mnx:WATER), H2O, charge 0, SMILES [H]O[H]
EC numbers: 1.14.14.116 (averantin hydroxylase)

The same reaction in each source database:
- KEGG R10318 ((1'S)-averantin,[reduced NADPH---hemoprotein reductase]:oxygen oxidoreductase (5'-hydroxylating)): (1'S)-Averantin + [Reduced NADPH---hemoprotein reductase] + Oxygen <=> (1'S,5'R)-5'-Hydroxyaverantin + [Oxidized NADPH---hemoprotein reductase] + H2O
